thioglycine synthase
EC 6.2.2.1
Class: Ligases > Forming carbon-sulfur bonds > Amide-thiol ligases
Systematic name: [methyl-coenzyme M reductase]-glycine---sulfur ligase (thioglycine-forming)
Also called: ycaO (gene name) (ambiguous)

Reaction:
ATP + sulfide + a [methyl-coenzyme M reductase]-glycine = ADP + phosphate + a [methyl-coenzyme M reductase]-thioglycine

Substrates:
ATP; sulfide; [methyl-coenzyme M reductase]-glycine

Products:
ADP; phosphate; [methyl-coenzyme M reductase]-thioglycine

Comment:
Requires Mg2+. The enzyme is found in anaerobic methanogenic and methanotrophic archaea, where it modifies a glycine residue in EC 2.8.4.1, coenzyme-B sulfoethylthiotransferase (methyl-CoM reductase). Upon binding to its substrate, an external source of sulfide attacks the target amide bond generating a tetrahedral intermediate. The amide oxyanion attacks the gamma-phosphate of ATP, releasing ADP and forming a phosphorylated thiolate intermediate that collapses to form thioglycine and phosphate. In most organisms activity requires a second protein (TfuA) , which may allosterically activate this enzyme or assist in the delivery of sulfide to the substrate.

Orthologs:
thioglycine synthase (ycaO, K24409)

History:
EC 6.2.2.1 created 2020

References:
Nayak DD et al. Post-translational thioamidation of methyl-coenzyme M reductase, a key enzyme in  methanogenic and methanotrophic Archaea. Elife 6:e29218 (2017) PMID:28880150
Mahanta N et al. Enzymatic reconstitution of ribosomal peptide backbone thioamidation. Proc Natl Acad Sci U S A 115:3030-3035 (2018) PMID:29507203
Dong SH et al. Mechanistic Basis for Ribosomal Peptide Backbone Modifications. ACS Cent Sci 5:842-851 (2019) PMID:31139720
